Organisms with evidence: Pseudomonas syringae, Agrobacterium fabrum str. C58, Acinetobacter baylyi ADP1, Haloferax volcanii, Caulobacter vibrioides CB15, Saccharolobus solfataricus
Source: MetaCyc
The source copy stores no step order; order and directions below are inferred from shared metabolites.

Reaction steps:
1. β-D-glucuronate + NAD+ => D-glucaro-1,5-lactone + NADH + H+ (EC 1.1.1.203)
   enzyme: D-glucuronate dehydrogenase [Pseudomonas syringae], encoded by udh (PSPTO_1053)
   enzyme: D-glucuronate dehydrogenase [Agrobacterium tumefaciens], encoded by udh (Atu3143)
2. D-glucaro-1,5-lactone => D-glucaro-1,4-lactone (EC 5.4.1.4; spontaneous)
3. D-glucaro-1,4-lactone => 5-dehydro-4-deoxy-D-glucarate + H+ (EC 5.5.1.27)
   enzyme: D-glucarolactone cycloisomerase [Agrobacterium tumefaciens], encoded by gci (Atu3139); cofactors: Mg2+
4. H+ + 5-dehydro-4-deoxy-D-glucarate => CO2 + H2O + 2,5-dioxopentanoate (EC 4.2.1.41)
   enzyme: 5-dehydro-4-deoxy-D-glucarate dehydratase [Acinetobacter sp. ADP1], encoded by kdgD (ACIAD0130)
   enzyme: 5-dehydro-4-deoxy-D-glucarate dehydratase, gene not recorded; inhibited by iodoacetamide, iodoacetate, p-chloromercuriphenylsulfonate
5. 2,5-dioxopentanoate + H2O + NADP+ => 2-oxoglutarate + NADPH + 2 H+ (EC 1.2.1.26)
   enzyme: α-ketoglutarate semialdehyde dehydrogenase [Haloferax volcanii], encoded by HVO_B0039
   enzyme: 2,5-dioxovalerate dehydrogenase [Caulobacter crescentus], encoded by xylA (A0A0H3C801)
   enzyme: 2,5-dioxopentanoate dehydrogenase [Sulfolobus solfataricus], encoded by dopDH (SSO3117)
   enzyme: α-ketoglutaric semialdehyde dehydrogenase, encoded by lhpG (Q88NF5)
   enzyme: α-ketoglutarate semialdehyde dehydrogenase [Acinetobacter sp. ADP1], encoded by ACIAD0131

Genes (8): udh, gci, kdgD, HVO_B0039, xylA, dopDH, lhpG, ACIAD0131

This is the pathway D-glucuronate degradation II

Identifier: PWY-6501
Pathway class: D-Glucuronate Degradation
Part of: superpathway of microbial D-galacturonate and D-glucuronate degradation
Expected taxonomic range: Bacteria
Key reactions: D-glucarolactone cycloisomerase
